host glycan degradation locus of uncultured bacterium (PUL0093)
============================================================

Experimentally studied polysaccharide utilization locus (dbCAN-PUL).
Substrate: host glycan
Direction: degradation
Organism: uncultured bacterium
Genome: LR131278.1, 76-36757
Loci: VDS02490.1-VDS02513.1
Evidence: fosmid library screen, lectin binding assay
PMID: 31275257
CAZyme families: CE20,CE9,GH2,GH20,GH92
Paper: Investigating Host Microbiota Relationships Through Functional Metagenomics. 31275257, Front Microbiol. 2019 Jun 7;10:1286. doi: 10.3389/fmicb.2019.01286. eCollection 2019.

The human Intestinal mucus is formed by glycoproteins, the O- and N-linked glycans which constitute a crucial source of carbon for commensal gut bacteria, especially when deprived of dietary glycans of plant origin. In recent years, a dozen carbohydrate-active enzymes from cultivated mucin degraders have been characterized. But yet, considering the fact that uncultured species predominate in the human gut microbiota, these biochemical data are far from exhaustive. In this study, we used functional metagenomics to identify new metabolic pathways in uncultured bacteria involved in harvesting mucin glycans. First, we performed a high-throughput screening of a fosmid metagenomic library constructed from the ileum mucosa microbiota using chromogenic substrates. The screening resulted in the isolation of 124 clones producing activities crucial in the degradation of human O- and N-glycans, namely sialidases, beta-D-N-acetyl-glucosaminidase, beta-D-N-acetyl-galactosaminidase, and/or beta-D-mannosidase. Thirteen of these clones were selected based on their diversified functional profiles and were further analyzed on a secondary screening. This step consisted of lectin binding assays to demonstrate the ability of the clones to degrade human intestinal mucus. In total, the structural modification of several mucin motifs, sialylated mucin ones in particular, was evidenced for nine clones. Sequencing their metagenomic loci highlighted complex catabolic pathways involving the complementary functions of glycan sensing, transport, hydrolysis, deacetylation, and deamination, which were sometimes associated with amino acid metabolism machinery. These loci are assigned to several Bacteroides and Feacalibacterium species highly prevalent and abundant in the gut microbiome and explain the metabolic flexibility of gut bacteria feeding both on dietary and human glycans.

Genes in order:

VDS02490.1, 77-1312 (+): transporter, TC 2.A.1.14.14
VDS02491.1, 1358-2149 (+)
VDS02492.1, 2153-4141 (+): signal transduction protein, PIG-L
VDS02493.1, 4317-5051 (-)
VDS02494.1, 5147-6025 (-): transcription factor, HTH_AraC,DBD-SUPERFAMILY + 0035607
VDS02495.1, 6202-7269 (+)
VDS02496.1, 7269-10394 (+): transporter, TC 2.A.6.2.37
VDS02497.1, 10439-11806 (+)
VDS02498.1, 12021-12647 (-)
VDS02499.1, 12968-13801 (+)
VDS02500.1, 13939-14868 (+)
VDS02501.1, 14865-15542 (+): transporter, TC 3.A.1.124.6
VDS02502.1, 15599-18259 (-): transporter, TC 1.C.105.2.12
VDS02503.1, 18264-19130 (-)
VDS02504.1, 19415-20734 (+): signal transduction protein, HATPase_c
VDS02505.1, 20757-21458 (+): transcription factor, Trans_reg_C
VDS02506.1, 21527-22741 (-): CAZyme, CE9
VDS02507.1, 22865-25369 (-): CAZyme, GH2
VDS02508.1, 25372-27624 (-): CAZyme, GH92
VDS02509.1, 27651-29705 (-): CAZyme, GH20
VDS02511.1, 31016-33328 (-): CAZyme, GH20
VDS02510.1, 29702-30916 (-)
VDS02512.1, 33357-35924 (-): CAZyme, GH2
VDS02513.1, 35951-36757 (-)